PAK1 Protein Expression in the Auditory Cortex of Schizophrenia Subjects
PAK1 Protein Expression in the Auditory Cortex of Schizophrenia Subjects. Anthony J. Deo, et al. PLoS One. 2013;8(4):e59458. PMC3632562, F4

PAK1 resides in inactive homo- or heterodimers. Binding of the Rho-GTPase, RAC1 (or CDC42) causes dissociation of the dimers and activation of PAK1. PAK1 activates LIMK1, which inhibits cofilin-mediated f-actin depolymerization. PAK1 may be subject to activation by non-GTPase mechanisms, and can activate other effector pathways, some of which (e.g. MLCK and MLC) may also impact spine dynamics. Blue indicates promotion of dendritic spine persistence, red indicates promotion of spine elimination.

Possible Homo sapiens genes, matched automatically to the figure's text: CDC42, RAC1, PAK3, PAK1, LIMK1
Possible Mus musculus genes, matched automatically to the figure's text: Cdc42, Rac1, Pak3, Pak1, Limk1
